Pathway figure: Mechanism and pathway of FLS-RA induced by hypoxic microenvironment
Paper: The role of hypoxic microenvironment in rheumatoid arthritis. Qiu-han Zheng, et al. Front Immunol. 2025;16(NA). PMC12399647, F7
Candidate Homo sapiens genes, from OCR of the figure and alias matching: STAT3, ALKBH5, CXCR4

Caption: The mechanism and pathway of FLS-RA induced by hypoxic microenvironment. Created with figdraw.com
